Reconstitution of the biosynthetic pathway of CNs in this work and the semi-synthesis of ISIR-050
Total biosynthesis of cotylenin diterpene glycosides as 14-3-3 protein–protein interaction stabilizers†. Zhenhua Guan, et al. Chem Sci. 2024 Nov 28;16(2). PMC11622859, F4

Text mining of the figure suggests these Homo sapiens genes: KLHL27, 108353830, 108383235, CNC2, CNA1
